Reaction: L-phenylalanine:oxygen 2-oxidoreductase (decarboxylating)
KEGG reaction R00690

## Equation
L-Phenylalanine + Oxygen <=> 2-Phenylacetamide + CO2 + H2O

## Compounds
- H2O (C00001, H2O)
- Oxygen (C00007, O2)
- CO2 (C00011, CO2)
- L-Phenylalanine (C00079, C9H11NO2)
- 2-Phenylacetamide (C02505, C8H9NO)

## Substrate-product pairs
- L-Phenylalanine / 2-Phenylacetamide (RC00213)

## Pathways
- Phenylalanine metabolism (map00360)
- Metabolic pathways (map01100)

## Enzymes
- phenylalanine 2-monooxygenase (EC 1.13.12.9)

## Orthologs
- phenylalanine 2-monooxygenase (pao, K21795)

## Cross-references
- RHEA: 10715
